APC4 (SGD:S000002525)
Organism: Saccharomyces cerevisiae S288C
Type: Gene Ontology causal activity model

Annotated activities:
- APC4 acts in anaphase-promoting complex-dependent catabolic process [mutant phenotype: PMID 16481473]
- APC4 acts in protein ubiquitination [mutant phenotype: PMID 16481473]
Other statements:
- APC4 (contributes to ubiquitin protein ligase activity) [direct assay: PMID 16481473]
- APC4 (located in nuclear periphery) [direct assay: PMID 25817432]
- APC4 (located in nucleus) [high throughput direct assay: PMID 22842922]
- APC4 (part of anaphase-promoting complex) [direct assay: PMID 9469814]